A human gene variant entry

Variations:
mutations; OmimVar: 155540

Networks:
Neuroactive ligand signaling (nt06544)

Diseases:
Genetic obesity (H02106)

Name of this variant: MC3R mutation
KEGG variant 4159v1, Homo sapiens
Type: Loss of function
Gene: MC3R  melanocortin receptor 3

References:
Tao YX and Segaloff DL. Functional characterization of melanocortin-3 receptor variants identify a loss-of-function mutation involving an amino acid critical for G protein-coupled  receptor activation. J Clin Endocrinol Metab 89:3936-42 (2004) doi:10.1210/jc.2004-0367
